cfap298 (ZFIN:ZDB-GENE-040930-8)
GO-CAM causal activity model. Organism: Danio rerio.

Annotated activities:
- cfap298 acts causally upstream of or within cerebrospinal fluid circulation [mutant phenotype: PMID 27284198]
- cfap298 acts causally upstream of or within pronephros development [mutant phenotype: PMID 9007249]
- cfap298 acts causally upstream of or within cilium assembly [mutant phenotype: PMID 17576052]
- cfap298 acts causally upstream of or within pronephros morphogenesis [genetic interaction: PMID 26904945]
- cfap298 acts causally upstream of or within motile cilium assembly [mutant phenotype: PMID 26904945]
- cfap298 acts causally upstream of or within determination of left/right symmetry [mutant phenotype: PMID 17576052]